Left side:
- dehydrogriseofulvin: CHEBI:81999; formula C17H15ClO6, charge 0; SMILES COC1=CC(=O)C=C(C)[C@]12Oc1c(Cl)c(OC)cc(OC)c1C2=O
- NADPH [NADPH(4−)]: CHEBI:57783; formula C21H26N7O17P3, charge -4; SMILES NC(=O)C1=CN([C@@H]2O[C@H](COP(=O)([O-])OP(=O)([O-])OC[C@H]3O[C@@H](n4cnc5c(N)ncnc54)[C@H](OP(=O)([O-])[O-])[C@@H]3O)[C@@H](O)[C@H]2O)C=CC1
- H(+) [hydron]: CHEBI:15378; formula H, charge 1; SMILES [H+]
Right side:
- griseofulvin: CHEBI:27779; formula C17H17ClO6, charge 0; SMILES COC1=CC(=O)C[C@@H](C)[C@]12Oc1c(Cl)c(OC)cc(OC)c1C2=O
- NADP(+) [NADP(3−)]: CHEBI:58349; formula C21H25N7O17P3, charge -3; SMILES NC(=O)c1ccc[n+]([C@@H]2O[C@H](COP(=O)([O-])OP(=O)([O-])OC[C@H]3O[C@@H](n4cnc5c(N)ncnc54)[C@H](OP(=O)([O-])[O-])[C@@H]3O)[C@@H](O)[C@H]2O)c1
Reaction SMILES (left to right): COC1=CC(OC)=C2C(=O)[C@]3(OC2=C1Cl)C(C)=CC(=O)C=C3OC.NC(=O)C1=CN([C@@H]2O[C@H](COP(=O)([O-])OP(=O)([O-])OC[C@H]3O[C@@H](N4C=NC5=C4N=CN=C5N)[C@H](OP(=O)([O-])[O-])[C@@H]3O)[C@@H](O)[C@H]2O)C=CC1.[H+]>>COC1=CC(=O)C[C@@H](C)[C@]12OC1=C(C2=O)/C(OC)=C\C(OC)=C/1Cl.NC(=O)C1=CC=C[N+]([C@@H]2O[C@H](COP(=O)([O-])OP(=O)([O-])OC[C@H]3O[C@@H](N4C=NC5=C4N=CN=C5N)[C@H](OP(=O)([O-])[O-])[C@@H]3O)[C@@H](O)[C@H]2O)=C1
Status: approved, chemically balanced.

Enzymes curated in Swiss-Prot (1 proteins, 1 organisms):
- Penicillium aethiopicum: gsfE, Short chain dehydrogenase gsfE (D7PI19; physiological direction left-to-right; experimental; PMID:23978092)

Literature: PMID:23978092

These participants make up RHEA:73943: dehydrogriseofulvin + NADPH + H(+) = griseofulvin + NADP(+)
Cross-references: MetaCyc RXN-16539
